Specialized 1,4-naphthoquinone metabolism is widely distributed across vascular plants
Convergent evolution of plant specialized 1,4-naphthoquinones: metabolism, trafficking, and resistance to their allelopathic effects. George W Meyer, et al. J Exp Bot. 2021 Feb 2;72(2):167-176. PMC7853596, F2

Specialized 1,4-naphthoquinone metabolism is widely distributed across vascular plants. Orders containing species in which specialized 1,4-naphthoquinones have been detected and reported () are shaded in gray. Examples of 1,4-naphthoquinones observed in ferns, magnoliids, monocots, and dicots are shown. Shaded arrows next to orders indicate experimentally supported metabolic origins (; ; ). Arrow colors depicting metabolic routes are the same as those in : yellow, OSB pathway; blue, homogentisate/MVA pathway; orange, 4HBA/MVA pathway; magenta, acetate–polymalonate pathway; gray, no experimental evidence for metabolic origin of detected 1,4-naphtoquinones. The phylogenetic reconstruction of plant evolution presented is from the Angiosperm Phylogeny Group (P.F. Stevens, Angiosperm Phylogeny Website, version 14, July 2017; http://www.mobot.org/MOBOT/research/APweb/).
